# succinate(2-)
Type: small molecule
Organism: Homo sapiens
Identifier: CHEBI:30031

Targets:
- succinate(2-) (small molecule) up-regulates the quantity of fumarate(2-) (small molecule) as its precursor. PMID 16143825